Proteins that act on one lipid class (a kind of Ganglioside), from SwissLipids.
SMILES: O[C@H]1[C@H]([C@H](O[C@H]([C@@H]1O)O[C@@H]2[C@H](O[C@@H](OC[C@@H]([C@@H](*)O)NC(*)=O)[C@@H]([C@H]2O)O)CO)CO)O[C@H]3[C@@H]([C@H]([C@@H](O)[C@H](O3)CO)O[C@H]4[C@@H]([C@@H](O[C@]5(O[C@]([C@@H]([C@H](C5)O)NC(C)=O)([C@@H]([C@H](O)CO)O)[H])C([O-])=O)[C@H]([C@H](O4)CO)O)O)NC(C)=O

Proteins acting on it or on its members in Homo sapiens (Human): ST3GAL2 (CMP-N-acetylneuraminate-beta-galactosamide-alpha-2,3-sialyltransferase 2)
Proteins acting on it or on its members in Mus musculus (Mouse): St3gal2 (CMP-N-acetylneuraminate-beta-galactosamide-alpha-2,3-sialyltransferase 2), St3gal1 (CMP-N-acetylneuraminate-beta-galactosamide-alpha-2,3-sialyltransferase 1)
Proteins acting on it or on its members in Rattus norvegicus (Rat): St3gal2 (CMP-N-acetylneuraminate-beta-galactosamide-alpha-2,3-sialyltransferase 2)

Name of this entry: Ganglioside GM1b.